Flagella synthesis protein FlgN (flgN, b1070, UniProt P43533)

Organism: Escherichia coli K-12 MG1655
General function: bacterial-type flagellum assembly
Specific function: Required for the efficient initiation of filament assembly.

Gene Ontology
Function: bacterial-type flagellum assembly; cytoplasm